threonic acid
Gallus gallus, Comparative Toxicogenomics Database, MeSH C011369

Effects on cell and tissue processes:
- [Thiram affects carboxylic acid metabolic process] which results in decreased abundance of threonic acid, in Heart (PMID 36288636)
